Pathway figure: Antenatal Hypoxia and Pulmonary Vascular Function and Remodeling
Paper: Antenatal Hypoxia and Pulmonary Vascular Function and Remodeling. Demosthenes G. Papamatheakis, et al. Curr Vasc Pharmacol. ;11(5):616-640. PMC4527655, F2

Caption: A combination of low oxygen tension and humoral mediators constrict the lung in-utero. The mechanisms associated with hypoxic-induced pulmonary vasoconstriction remain controversial, but a combination of activation of L-type Ca2+ channels, ryanodine receptors, rho-kinase, non-selective cation channels, and inhibition of K+ channels are each important in contraction of pulmonary arteries from adult animals. Pulmonary vascular resistance of the fetal lung is thought to be maintained at a high level due to increased vasoactive agonists, including elevated ET-1 levels. The high ET-1, released from the vascular endothelium, works through a Gq coupled receptor to activate a number of intracellular signaling pathways that lead to smooth muscle cell contraction through simultaneous activation of MLCK and inhibition of MLCP. Solid line with arrow: Activation pathway, Dashed line with bar: Inhibition pathway.
